Mercury Detoxification (MetaCyc pathway class)

ModelSEED biochemistry holds 2 reactions in this class.

Broader classes: Detoxification

Reactions placed directly in the class:
NADPH + Hg2+ => NADP + H+ + Hg
  Hg:NADP+ oxidoreductase, rxn02021; EC 1.16.1.1; dG'0 -14.4 +/- 1.5 kcal/mol (dGPredictor)
Acetate + Hg2+ + Benzene => H+ + Phenylmercury acetate
  (Aceto)phenylmercury lyase, rxn20744; EC 4.99.1.2